PPARG transduction pathway
Does Pro12Ala Polymorphism Enhance the Physiological Role of PPARγ2?. A. C. Pereira, et al. PPAR Res. 2013;2013:401274. PMC3747383, F1

PPARγ transduction pathway. PPARγ has several extracellular and intracellular ligands that include dietary and bioactive lipids. Given its antidiabetogenic role, some PPARγ ligands include antidiabetic drugs such as thiazolidinediones. PPARγ is also modulated by several growth factor transduction pathways such as Jnk/Erk/MKP. It is also known that cyclin-dependent kinase 5 (Cdk5) bond to p25 (a product of the cleavage of p35 in obesity environment) inhibits PPARγ pathway by its phosphorylation. As a transcriptional factor, PPARγ binds to RXR (retinol X receptor) in order to transcribe several genes related to adipocyte differentiation and lipid storage in adipose tissue and increase insulin sensitivity in peripheral tissues by indirect increase of AMP kinase activity as well as several other antidiabetogenic effects. Moreover, PPARγ blocks NFκB signaling, thus reducing proinflammatory cytokines and inflammation.

Candidate Homo sapiens genes, from OCR of the figure and alias matching: MT-CO2, CDK5, LPL, EBP
